a 6-diazo-5-oxo-L-norleucyl-[6-diazo-5-oxo-L-norleucine-carrier protein] (cpd48719) in ModelSEED biochemistry

formula C20H35N6O10PR2S, charge 2; SMILES *[NH2+][C@@H](COP(=O)([O-])OCC(C)(C)[C@@H](O)C(=O)NCCC(=O)NCCSC(=O)[C@@H]([NH3+])CCC(=O)C=[N+]=N)C(*)=O

MetaCyc DON-DON-Carrier-Proteins

Formed in:
- H2O + an N-acetyl-6-diazo-5-oxo-L-norleucyl-[6-diazo-5-oxo-L-norleucine-carrier protein] <=> Acetate + a 6-diazo-5-oxo-L-norleucyl-[6-diazo-5-oxo-L-norleucine-carrier protein] (rxn58230)
Consumed in:
- 6-diazo-5-oxo-L-norleucine + a 6-diazo-5-oxo-L-norleucyl-[6-diazo-5-oxo-L-norleucine-carrier protein] <=> H+ + 6-diazo-5-oxo-L-norleucyl-6-diazo-5-oxo-L-norleucine + a holo-[6-diazo-5-oxo-L-norleucine-carrier protein] (rxn57944)